medium-chain acyl-CoA ligase
EC 6.2.1.2
Class: Ligases > Forming carbon-sulfur bonds > Acid-thiol ligases
Systematic name: medium-chain fatty acid:CoA ligase (AMP-forming)
Also called: fadK (gene name); lvaE (gene name); butyryl-CoA synthetase; fatty acid thiokinase (medium chain); acyl-activating enzyme; fatty acid elongase; fatty acid activating enzyme; fatty acyl coenzyme A synthetase; butyrate---CoA ligase; butyryl-coenzyme A synthetase; L-(+)-3-hydroxybutyryl CoA ligase; short-chain acyl-CoA synthetase; medium-chain acyl-CoA synthetase; butanoate:CoA ligase (AMP-forming)

## Reaction
  ATP + a medium-chain fatty acid + CoA = AMP + diphosphate + a medium-chain acyl-CoA

## Reactions in KEGG
  ATP + Medium-chain fatty acid + CoA <=> AMP + Diphosphate + Medium-chain acyl-CoA (R00389)
  ATP + Butanoic acid + CoA <=> AMP + Diphosphate + Butanoyl-CoA (R01176)

## Substrates
  ATP; medium-chain fatty acid; CoA

## Products
  AMP; diphosphate; medium-chain acyl-CoA

## Pathways
  Butanoate metabolism (map00650)
  Metabolic pathways (map01100)

## Comment
  Acts on fatty acids from C4 to C11 and on the corresponding 3-hydroxy and 2,3- or 3,4-unsaturated acids. The enzyme from the bacterium Pseudomonas putida also acts on 4-oxo and 4-hydroxy derivatives.

## Orthologs
  acyl-activating enzyme 11/12 (AAE11_12, K23618): Arabidopsis AAE12, AAE11, AT1G68270
  (3R)-beta-phenylalanine---CoA ligase / medium-chain acyl-CoA ligase (K28328)
  medium-chain acyl-CoA ligase, mitochondrial (ACSF2, K23617): human ACSF2
  medium-chain acyl-CoA synthetase (ACSM, K01896): human ACSM1, ACSM2A, ACSM6, ACSM4, ACSM2B, ACSM5, ACSM3
  acetate/butyrate---CoA ligase (AAE7, ACN1, K01913): Arabidopsis AAE7
  medium-chain acyl-CoA ligase / lipoate-activating enzyme (ACSM1, LAE, K23756): human ACSM1

## History
  EC 6.2.1.2 created 1961, modified 2011, modified 2018

## References
  MAHLER HR et al. Studies on fatty acid oxidation. I. Enzymatic activation of fatty acids. J Biol Chem 204:453-68 (1953) PMID:13084616
  MASSARO EJ and LENNARZ WJ. THE PARTIAL PURIFICATION AND CHARACTERIZATION OF A BACTERIAL FATTY ACYL COENZYME A SYNTHETASE. Biochemistry 4:85-90 (1965) PMID:14285249
  WEBSTER LT Jr et al. PURIFICATION AND CHARACTERISTICS OF A BUTYRYL COENZYME A SYNTHETASE FROM BOVINE HEART MITOCHONDRIA. J Biol Chem 240:29-33 (1965) PMID:14253428
  Morgan-Kiss RM and Cronan JE. The Escherichia coli fadK (ydiD) gene encodes an anerobically regulated short chain acyl-CoA synthetase. J Biol Chem 279:37324-33 (2004) PMID:15213221
  Rand JM et al. A metabolic pathway for catabolizing levulinic acid in bacteria. Nat Microbiol 2:1624-1634 (2017) PMID:28947739
